CDK5: pathway-derived functional interactions
Reactome functional interaction network. Organism: Homo sapiens.

- CDK5 acts on [activation] GPS2, HDAC3, NCOR1, NCOR2, NDEL1, NR3C1, TBL1X, TBL1XR1.
- CDK5 acts on [catalysis, same complex, shared input] CRMP1, DPYSL2, DPYSL3, DPYSL4, DPYSL5.
- CDK5 acts on [catalysis] CDC25A, CDC25B, CLOCK, FOXO3, GOLGA2, JUN, LMNA, LMNB1, PER2, PPP1R1B, PRDX1, PRDX2, TP53.
- CDK5 inhibits (-) [inhibition] CCNC, CDK8, CREBBP, EP300, MED1, MED10, MED12, MED13, MED14, MED16, MED17, MED20, MED23, MED24, MED27, MED30, MED31, MED4, MED6, MED7, NCOA1, NCOA2, NCOA3, NCOA4, NCOA6, PPARGC1A, PPARGC1B, YWHAE.
- CDK5 inhibits (-) and is acted on by [activation, inhibition] AJUBA.
- CDK5 is acted on by [activation, same complex, shared input] ABL1.
- CDK5 is acted on by [activation] EFNA5, EPHA3, EPHA4, EPHA5, EPHA6, EPHA7.
- CDK5 is acted on by [catalysis, same complex, shared input] FYN, NRP1, PLXNA1, PLXNA2, PLXNA3, PLXNA4, SEMA3A.
- CDK5 is acted on by [catalysis] GSK3B.
- CDK5 is acted on by [expression control] CREB1, EGR1, ETS1, FOS, SIX5, TCF7L2.
- CDK5 is functionally linked, without direction, to [activation, inhibition] H3-3A, H3C1, H3C15, H4C1, PPARG, RXRA.
- CDK5 is functionally linked, without direction, to [catalysis, inhibition] CDC25C.
- CDK5 is functionally linked, without direction, to [same complex, same reaction, shared input] CDK5R1, CDK5R2.
- CDK5 is functionally linked, without direction, to [same complex, shared input] BDNF, CABLES1, NTRK2.
- CDK5 is functionally linked, without direction, to [same reaction] RB1, SIRT1.